Curated chemical-gene interactions, Comparative Toxicogenomics Database
Organism: Coturnix japonica

Interactions in context:
- the compound inhibits the reaction [Triiodothyronine binds to TTR protein] (PMID 13129501)

Compound: 4-nonylphenol (MeSH C041594)
